dmap1 (ZFIN:ZDB-GENE-040426-748)
Organism: Danio rerio
Type: Gene Ontology causal activity model

Annotated activities:
- dmap1 acts causally upstream of or within retina development in camera-type eye [PMID 15716491]